ModelSEED biochemistry: EC 4.1.2 (part 1 of 2)

128 reactions.

rxn01202 | 4-hydroxy-2-oxo-heptandioate succinate semialdehyde-lyase (pyruvate-forming) | 4-Hydroxy-2-ketopimelate <=> Pyruvate + 4-Oxobutanoate | EC 4.1.2.-, 4.1.2.52; dG'0 1.8 +/- 0.5 kcal/mol (eQuilibrator); KEGG R01645; MetaCyc 4-HYDROXY-2-KETOPIMELATE-LYSIS-RXN; also called 4-hydroxy-2-oxo-heptandioate succinate semialdehyde-lyase; 4-hydroxy-2-oxo-heptandioate succinate-semialdehyde-lyase (pyruvate-forming)
rxn01203 | R01647 | Pyruvate + 4-Oxobutanoate <=> 2,4-Dihydroxyhept-2-enedioate | EC 4.1.2.-; dG'0 2.1 +/- 0.5 kcal/mol (eQuilibrator); KEGG R01647; MetaCyc RXN-14146; BiGG DHEDAA, R01647; Rhea 25788, 25789, 25790, 25791; also called 2,4-dihydroxyhept-2-ene-1,7-dioic acid aldolase; 2,4-dihydroxyhept-2-enedioate succinate-semialdehyde-lyase (pyruvate-forming)
rxn01334 | Sedoheptulose 1,7-bisphosphate D-glyceraldehyde-3-phosphate-lyase | Sedoheptulose 1,7-bisphosphate <=> Glycerone-phosphate + D-Erythrose4-phosphate | EC 4.1.2.-, 4.1.2.13; dG'0 4.1 +/- 0.7 kcal/mol (eQuilibrator); KEGG R01829; MetaCyc SEDOBISALDOL-RXN; BiGG FBA3; Rhea 30167, 30168, 30169, 30170
rxn01619 | R02261 | 2-Dehydro-3-deoxy-L-rhamnonate <=> Pyruvate + L-Lactaldehyde | EC 4.1.2.-, 4.1.2.53; dG'0 5.4 +/- 0.0 kcal/mol (openTECR); KEGG R02261; MetaCyc RXN0-5433; Rhea 25784, 25785, 25786, 25787; also called 2-dehydro-3-deoxy-L-rhamnonate (S)-lactaldehyde lyase (pyruvate-forming); 2-keto-3-deoxy-L-rhamnoate aldolase
rxn02351 | R03284 | Glycine + 4-Trimethylammoniobutanal <=> 3-Hydroxy-N6,N6,N6-trimethyl-L-lysine | EC 4.1.2.-; dG'0 -0.1 +/- 0.5 kcal/mol (eQuilibrator); KEGG R03284; MetaCyc RXN-9896
rxn03458 | sphingosine-1-phosphate palmitaldehyde-lyase (phosphoethanolamine-forming) | Phosphoethanolamine + Hexadecenal <=> Sphingosine 1-phosphate | EC 4.1.2.-, 4.1.2.27; KEGG R06516; MetaCyc RXN3DJ-11230
rxn03884 | 2-dehydro-3-deoxy-D-gluconate-6-phosphate D-glyceraldehyde-3-phosphate-lyase | 2-Keto-3-deoxy-6-phosphogluconate <=> Pyruvate + Glyceraldehyde3-phosphate | EC 4.1.2.-, 4.1.2.14; dG'0 3.9 +/- 0.1 kcal/mol (openTECR); KEGG R05605; MetaCyc KDPGALDOL-RXN; BiGG EDA; Rhea 17089, 17090, 17091, 17092; also called 2-dehydro-3-deoxy-6-phospho-D-gluconate D-glyceraldehyde-3-phosphate-lyase (pyruvate-forming); 2-dehydro-3-deoxy-D-gluconate-6-phosphate; 2-dehydro-3-deoxy-D-gluconate-6-phosphate D-glyceraldehyde-3-phosphate-lyase (pyruvate-forming); 2-dehydro-3-deoxy-phosphogluconate aldolase
rxn03920 | R05648 | H2O + cis-4-(1'-Hydroxynaphth-2'-yl)-2-oxobut-3-enoate <=> Pyruvate + 1-Hydroxy-2-naphthaldehyde | EC 4.1.2.-; dG'0 2.1 +/- 0.5 kcal/mol (eQuilibrator); KEGG R05648
rxn15750 | R08570 | 2-keto-3-deoxygluconate <=> Pyruvate + D-Glyceraldehyde | EC 4.1.2.-, 4.1.2.51; dG'0 4.4 +/- 0.0 kcal/mol (openTECR); KEGG R08570; MetaCyc DHDOGALDOL-RXN; Rhea 35583, 35584, 35585, 35586; also called 2-dehydro-3-deoxy-D-gluconate D-glyceraldehyde-lyase (pyruvate-forming)
rxn23641 | 3-(4-hydroxyphenyl)-3-hydroxy-propionyl-CoA aldolase | 3-(4-hydroxyphenyl)-3-hydroxy-propanoyl-CoA <=> Acetyl-CoA + p-Hydroxybenzaldehyde | EC 4.1.2.-; dG'0 0.3 +/- 0.3 kcal/mol (eQuilibrator); MetaCyc RXN-13392; also called 3-(4-hydroxyphenyl)-3-hydroxy-propionyl-CoA lyase
rxn26038 | RXN0-313.c | beta-D-Fructose 6-phosphate <=> Glyceraldehyde3-phosphate + Glycerone | EC 4.1.2.-; dG'0 3.6 +/- 0.6 kcal/mol (eQuilibrator); MetaCyc RXN0-313; Rhea 28002, 28003, 28004, 28005
rxn26435 | 4-hydroxy-L-threonine aldolase | 4-Hydroxy-L-threonine <=> Glycine + Glycolaldehyde | EC 4.1.2.-; dG'0 1.0 +/- 0.6 kcal/mol (eQuilibrator); MetaCyc RXN0-6563; Rhea 28779, 28780, 28781, 28782
rxn28676 | RXN0-5234.c | ALLO-THR <=> Glycine + Acetaldehyde | EC 4.1.2.-, 4.1.2.5; dG'0 2.5 +/- 0.0 kcal/mol (openTECR); MetaCyc RXN0-5234
rxn28677 | RXN0-5234.m | ALLO-THR <=> Glycine + Acetaldehyde | EC 4.1.2.-, 4.1.2.5; dG'0 2.5 +/- 0.0 kcal/mol (openTECR); MetaCyc RXN0-5234; obsolete duplicate of rxn28676
rxn28981 | SEDOBISALDOL-RXN.d | Glycerone-phosphate + D-Erythrose4-phosphate <=> Sedoheptulose 1,7-bisphosphate | EC 4.1.2.-, 4.1.2.13; dG'0 -4.1 +/- 0.7 kcal/mol (eQuilibrator); KEGG R01829; MetaCyc SEDOBISALDOL-RXN; BiGG FBA3; Rhea 30167, 30168, 30169, 30170; also called Sedoheptulose 1,7-bisphosphate D-glyceraldehyde-3-phosphate-lyase; sedoheptulose 1,7-bisphosphate D-glyceraldehyde-3-phosphate-lyase; obsolete duplicate of rxn01334, rxn31868
rxn31868 | Sedoheptulose 1,7-bisphosphate D-glyceraldehyde-3-phosphate-lyase | Glycerone-phosphate + D-Erythrose4-phosphate <=> Sedoheptulose 1,7-bisphosphate | EC 4.1.2.-, 4.1.2.13; dG'0 -4.1 +/- 0.7 kcal/mol (eQuilibrator); KEGG R01829; MetaCyc SEDOBISALDOL-RXN; BiGG FBA3; Rhea 30167, 30168, 30169, 30170; obsolete duplicate of rxn01334, rxn28981
rxn32049 | - | 2-keto-3-deoxygluconate <=> Pyruvate + D-Glyceraldehyde | EC 4.1.2.-, 4.1.2.51; dG'0 4.4 +/- 0.0 kcal/mol (openTECR); KEGG R08570; MetaCyc DHDOGALDOL-RXN; Rhea 35583, 35584, 35585, 35586; also called 2-dehydro-3-deoxy-D-gluconate D-glyceraldehyde-lyase (pyruvate-forming); obsolete duplicate of rxn15750, rxn32050
rxn32050 | - | 2-keto-3-deoxygluconate <=> Pyruvate + D-Glyceraldehyde | EC 4.1.2.-, 4.1.2.51; dG'0 4.4 +/- 0.0 kcal/mol (openTECR); KEGG R08570; MetaCyc DHDOGALDOL-RXN; Rhea 35583, 35584, 35585, 35586; also called 2-dehydro-3-deoxy-D-gluconate D-glyceraldehyde-lyase (pyruvate-forming); obsolete duplicate of rxn15750, rxn32049
rxn00746 | erythrulose-1-phosphate formaldehyde-lyase (glycerone-phosphate-forming) | Erythrulose 1-phosphate <=> Formaldehyde + Glycerone-phosphate | EC 4.1.2.2; dG'0 4.6 +/- 0.0 kcal/mol (openTECR); KEGG R01014; MetaCyc KETOTETROSE-PHOSPHATE-ALDOLASE-RXN; Rhea 20932, 20933, 20934, 20935; also called Erythrulose-1-phosphate formaldehyde-lyase; erythrose-1-phosphate synthase; erythrulose-1-phosphate formaldehyde-lyase; erythrulose-1-phosphate synthetase
rxn00784 | 2-deoxy-D-ribose-5-phosphate acetaldehyde-lyase (D-glyceraldehyde-3-phosphate-forming) | deoxyribose-5-phosphate <=> Acetaldehyde + Glyceraldehyde3-phosphate | EC 4.1.2.4; dG'0 4.9 +/- 0.1 kcal/mol (openTECR); KEGG R01066; BiGG DRPA, DRPAr; Rhea 12821, 12822, 12823, 12824; also called 2-Deoxy-D-ribose-5-phosphate acetaldehyde-lyase; deoxyribose-phosphate aldolase
rxn19461 | deoxyribose-phosphate aldolase | DEOXY-RIBOSE-5P <=> Acetaldehyde + Glyceraldehyde3-phosphate | EC 4.1.2.4; dG'0 4.9 +/- 0.1 kcal/mol (openTECR); MetaCyc DEOXYRIBOSE-P-ALD-RXN; also called 2-deoxy-D-ribose-5-phosphate acetaldehyde-lyase; 2-deoxy-D-ribose-5-phosphate acetaldehyde-lyase (D-glyceraldehyde-3-phosphate-forming); 2-deoxyribose-5-phosphate aldolase; deoxyriboaldolase
rxn32827 | Deoxyribose-phosphate aldolase | DEOXY-RIBOSE-5P <=> Acetaldehyde + Glyceraldehyde3-phosphate | EC 4.1.2.4; dG'0 4.9 +/- 0.1 kcal/mol (openTECR); MetaCyc DEOXYRIBOSE-P-ALD-RXN; also called 2-deoxy-D-ribose-5-phosphate acetaldehyde-lyase; 2-deoxy-D-ribose-5-phosphate acetaldehyde-lyase (D-glyceraldehyde-3-phosphate-forming); 2-deoxyribose-5-phosphate aldolase; deoxyriboaldolase; obsolete duplicate of rxn19461, rxn32853
rxn32853 | Deoxyribose-phosphate aldolase | DEOXY-RIBOSE-5P <=> Acetaldehyde + Glyceraldehyde3-phosphate | EC 4.1.2.4; dG'0 4.9 +/- 0.1 kcal/mol (openTECR); MetaCyc DEOXYRIBOSE-P-ALD-RXN; also called 2-deoxy-D-ribose-5-phosphate acetaldehyde-lyase; 2-deoxy-D-ribose-5-phosphate acetaldehyde-lyase (D-glyceraldehyde-3-phosphate-forming); 2-deoxyribose-5-phosphate aldolase; deoxyriboaldolase; obsolete duplicate of rxn19461, rxn32827
rxn00541 | L-threonine acetaldehyde-lyase (glycine-forming) | L-Threonine <=> Glycine + Acetaldehyde | EC 4.1.2.5; dG'0 2.5 +/- 0.0 kcal/mol (openTECR); KEGG R00751; MetaCyc THREONINE-ALDOLASE-RXN; BiGG GLY1, THRA, THRA2, THRAi, THRAr; Rhea 19625, 19626, 19627, 19628; also called L-Threonine acetaldehyde-lyase; L-threonine acetaldehyde-lyase; L-threonine aldolase; Threonine aldolase
rxn32996 | Threonine aldolase | L-Threonine <=> Glycine + Acetaldehyde | EC 4.1.2.5; dG'0 2.5 +/- 0.0 kcal/mol (openTECR); KEGG R00751; MetaCyc THREONINE-ALDOLASE-RXN; BiGG GLY1, THRA, THRA2, THRAi, THRAr; Rhea 19625, 19626, 19627, 19628; also called L-Threonine acetaldehyde-lyase; L-threonine acetaldehyde-lyase; L-threonine acetaldehyde-lyase (glycine-forming); L-threonine aldolase; obsolete duplicate of rxn00541, rxn32998, rxn35214
rxn32998 | Threonine aldolase | L-Threonine <=> Glycine + Acetaldehyde | EC 4.1.2.5; dG'0 2.5 +/- 0.0 kcal/mol (openTECR); KEGG R00751; MetaCyc THREONINE-ALDOLASE-RXN; BiGG GLY1, THRA, THRA2, THRAi, THRAr; Rhea 19625, 19626, 19627, 19628; also called L-Threonine acetaldehyde-lyase; L-threonine acetaldehyde-lyase; L-threonine acetaldehyde-lyase (glycine-forming); L-threonine aldolase; obsolete duplicate of rxn00541, rxn32996, rxn35214
rxn35214 | threonine aldolase | L-Threonine <=> Glycine + Acetaldehyde | EC 4.1.2.5; dG'0 2.5 +/- 0.0 kcal/mol (openTECR); KEGG R00751; MetaCyc THREONINE-ALDOLASE-RXN; BiGG GLY1, THRA, THRA2, THRAi, THRAr; Rhea 19625, 19626, 19627, 19628; also called L-Threonine acetaldehyde-lyase; L-threonine acetaldehyde-lyase; L-threonine acetaldehyde-lyase (glycine-forming); L-threonine aldolase; obsolete duplicate of rxn00541, rxn32996, rxn32998
rxn01682 | (1S,2R)-1-C-(indol-3-yl)glycerol 3-phosphate D-glyceraldehyde-3-phosphate-lyase | Indoleglycerol phosphate <=> Glyceraldehyde3-phosphate + indol | EC 4.1.2.8, 4.2.1.20; dG'0 4.6 +/- 0.0 kcal/mol (openTECR); KEGG R02340; MetaCyc RXN0-2381; BiGG TRPS3r; Rhea 14081, 14082, 14083, 14084; also called (1S,2R)-1-C-(indol-3-yl)glycerol 3-phosphate; (1S,2R)-1-C-(indol-3-yl)glycerol-3-phosphate D-glyceraldehyde-3-phosphate-lyase (indole-forming); BX1; D-glyceraldehyde-3-phosphate-lyase
rxn28615 | tryptophan synthase alpha | Indoleglycerol phosphate <=> Glyceraldehyde3-phosphate + indol | EC 4.1.2.8, 4.2.1.20; dG'0 4.6 +/- 0.0 kcal/mol (openTECR); KEGG R02340; MetaCyc RXN0-2381; BiGG TRPS3r; Rhea 14081, 14082, 14083, 14084; also called (1S,2R)-1-C-(indol-3-yl)glycerol 3-phosphate; (1S,2R)-1-C-(indol-3-yl)glycerol 3-phosphate D-glyceraldehyde-3-phosphate-lyase; (1S,2R)-1-C-(indol-3-yl)glycerol-3-phosphate D-glyceraldehyde-3-phosphate-lyase (indole-forming); BX1; obsolete duplicate of rxn01682, rxn33281
rxn33281 | (1S,2R)-1-C-(indol-3-yl)glycerol 3-phosphate D-glyceraldehyde-3-phosphate-lyase | Indoleglycerol phosphate <=> Glyceraldehyde3-phosphate + indol | EC 4.1.2.8, 4.2.1.20; dG'0 4.6 +/- 0.0 kcal/mol (openTECR); KEGG R02340; MetaCyc RXN0-2381; BiGG TRPS3r; Rhea 14081, 14082, 14083, 14084; also called (1S,2R)-1-C-(indol-3-yl)glycerol 3-phosphate; (1S,2R)-1-C-(indol-3-yl)glycerol-3-phosphate D-glyceraldehyde-3-phosphate-lyase (indole-forming); BX1; D-glyceraldehyde-3-phosphate-lyase; obsolete duplicate of rxn01682, rxn28615
rxn01296 | Mandelonitrile benzaldehyde-lyase (cyanide-forming) | Mandelonitrile <=> HCN + Benzaldehyde | EC 4.1.2.10; KEGG R01767; MetaCyc MANDELONITRILE-LYASE-RXN; Rhea 18313, 18314, 18315, 18316; also called (R)-(+)-mandelonitrile lyase; (R)-HNL; (R)-PeHNL; (R)-hydroxynitrile lyase
rxn05998 | Cyanohydrin aldehyde-lyase (cyanide-forming) | H+ + Cyanohydrin <=> HCN + RCHO | EC 4.1.2.10, 4.1.2.11, 4.1.2.47; KEGG R01409; not balanced as written (MI:R:-1|CI:-1)
rxn06250 | Cyanohydrin ketone-lyase | Cyanohydrin <=> HCN + Ketone | EC 4.1.2.10, 4.1.2.11, 4.1.2.46, 4.1.2.47; KEGG R02811; also called Cyanohydrin benzaldehyde-lyase
rxn20170 | (R)-mandelonitrile lyase | Mandelonitrile <=> HCN + Benzaldehyde | EC 4.1.2.10; KEGG R01767; MetaCyc MANDELONITRILE-LYASE-RXN; Rhea 18313, 18314, 18315, 18316; also called (R)-(+)-mandelonitrile lyase; (R)-HNL; (R)-PeHNL; (R)-hydroxynitrile lyase; obsolete duplicate of rxn01296
rxn31668 | (R)-mandelonitrile lyase, putative / (R)-oxynitrilase, putative or serine carboxypeptidase-like 27 | Cyanohydrin <=> HCN + C00709 | EC 4.1.2.10, 4.1.2.11; not balanced as written (CPDFORMERROR)
rxn01935 | 4-Hydroxymandelonitrile hydroxybenzaldehyde-lyase | (S)-4-Hydroxymandelonitrile <=> HCN + p-Hydroxybenzaldehyde | EC 4.1.2.11; KEGG R02676; MetaCyc HYDROXYMANDELONITRILE-LYASE-RXN; Rhea 15977, 15978, 15979, 15980; also called (S)-4-hydroxymandelonitrile 4-hydroxybenzaldehyde-lyase (cyanide-forming); (S)-4-hydroxymandelonitrile hydroxybenzaldehyde-lyase; Sorghum hydroxynitrile lyase; hydroxymandelonitrile lyase
rxn19917 | hydroxymandelonitrile lyase | (S)-4-Hydroxymandelonitrile <=> HCN + p-Hydroxybenzaldehyde | EC 4.1.2.11; KEGG R02676; MetaCyc HYDROXYMANDELONITRILE-LYASE-RXN; Rhea 15977, 15978, 15979, 15980; also called (S)-4-hydroxymandelonitrile 4-hydroxybenzaldehyde-lyase (cyanide-forming); (S)-4-hydroxymandelonitrile hydroxybenzaldehyde-lyase; 4-Hydroxymandelonitrile hydroxybenzaldehyde-lyase; 4-hydroxymandelonitrile hydroxybenzaldehyde-lyase; obsolete duplicate of rxn01935, rxn32726
rxn32726 | 4-Hydroxymandelonitrile hydroxybenzaldehyde-lyase | (S)-4-Hydroxymandelonitrile <=> HCN + p-Hydroxybenzaldehyde | EC 4.1.2.11; KEGG R02676; MetaCyc HYDROXYMANDELONITRILE-LYASE-RXN; Rhea 15977, 15978, 15979, 15980; also called (S)-4-hydroxymandelonitrile 4-hydroxybenzaldehyde-lyase (cyanide-forming); (S)-4-hydroxymandelonitrile hydroxybenzaldehyde-lyase; Sorghum hydroxynitrile lyase; hydroxymandelonitrile lyase; obsolete duplicate of rxn01935, rxn19917
rxn00786 | D-fructose-1,6-bisphosphate D-glyceraldehyde-3-phosphate-lyase (glycerone-phosphate-forming) | D-fructose-1,6-bisphosphate <=> Glycerone-phosphate + Glyceraldehyde3-phosphate | EC 4.1.2.13; dG'0 5.6 +/- 0.5 kcal/mol (openTECR); KEGG R01068; BiGG FBA; also called D-Fructose-1,6-bisphosphate D-glyceraldehyde-3-phosphate-lyase; beta-D-fructose 1,6-bisphosphate D-glyceraldehyde-3-phosphate-lyase; fructose-bisphosphate aldolase; fructose-bisphosphate aldolase, putative
rxn01870 | D-Fructose 1-phosphate D-glyceraldehyde-3-phosphate-lyase | D-fructose-1-phosphate <=> Glycerone-phosphate + D-Glyceraldehyde | EC 4.1.2.13; dG'0 7.3 +/- 0.4 kcal/mol (openTECR); KEGG R02568; MetaCyc RXN-8631; BiGG FBA2; Rhea 30851, 30852, 30853, 30854; also called D-Fructose1-phosphateD-glyceraldehyde-3-phosphate-lyase
rxn15116 | beta-D-fructose-1,6-bisphosphate D-glyceraldehyde-3-phosphate-lyase (glycerone-phosphate-forming) | beta-D-Fructose 1,6-bisphosphate <=> Glycerone-phosphate + Glyceraldehyde3-phosphate | EC 4.1.2.13; dG'0 5.6 +/- 0.5 kcal/mol (openTECR); KEGG R01070; MetaCyc F16ALDOLASE-RXN; Rhea 14729, 14730, 14731, 14732; also called 1,6-Diphosphofructose aldolase; Aldolase; D-fructose-1,6-bisphosphate D-glyceraldehyde-3-phosphate-lyase; D-fructose-1,6-bisphosphate D-glyceraldehyde-3-phosphate-lyase (glycerone-phosphate-forming)
rxn19683 | fructose diphosphate aldolase | beta-D-Fructose 1,6-bisphosphate <=> Glycerone-phosphate + Glyceraldehyde3-phosphate | EC 4.1.2.13; dG'0 5.6 +/- 0.5 kcal/mol (openTECR); KEGG R01070; MetaCyc F16ALDOLASE-RXN; Rhea 14729, 14730, 14731, 14732; also called 1,6-Diphosphofructose aldolase; Aldolase; D-fructose-1,6-bisphosphate D-glyceraldehyde-3-phosphate-lyase; D-fructose-1,6-bisphosphate D-glyceraldehyde-3-phosphate-lyase (glycerone-phosphate-forming); obsolete duplicate of rxn15116, rxn27851, rxn38097
rxn25046 | RXN-8631.d | D-fructose-1-phosphate <=> Glycerone-phosphate + D-Glyceraldehyde | EC 4.1.2.13; dG'0 7.3 +/- 0.4 kcal/mol (openTECR); KEGG R02568; MetaCyc RXN-8631; BiGG FBA2; Rhea 30851, 30852, 30853, 30854; also called D-Fructose 1-phosphate D-glyceraldehyde-3-phosphate-lyase; D-Fructose1-phosphateD-glyceraldehyde-3-phosphate-lyase; D-fructose 1-phosphate D-glyceraldehyde-3-phosphate-lyase; obsolete duplicate of rxn01870, rxn28406, rxn38459
rxn27851 | fructose diphosphate aldolase | beta-D-Fructose 1,6-bisphosphate <=> Glycerone-phosphate + Glyceraldehyde3-phosphate | EC 4.1.2.13; dG'0 5.6 +/- 0.5 kcal/mol (openTECR); KEGG R01070; MetaCyc F16ALDOLASE-RXN; Rhea 14729, 14730, 14731, 14732; also called 1,6-Diphosphofructose aldolase; Aldolase; D-fructose-1,6-bisphosphate D-glyceraldehyde-3-phosphate-lyase; D-fructose-1,6-bisphosphate D-glyceraldehyde-3-phosphate-lyase (glycerone-phosphate-forming); obsolete duplicate of rxn15116, rxn19683, rxn38097
rxn28406 | RXN-8631.m | D-fructose-1-phosphate <=> Glycerone-phosphate + D-Glyceraldehyde | EC 4.1.2.13; dG'0 7.3 +/- 0.4 kcal/mol (openTECR); KEGG R02568; MetaCyc RXN-8631; BiGG FBA2; Rhea 30851, 30852, 30853, 30854; also called D-Fructose 1-phosphate D-glyceraldehyde-3-phosphate-lyase; D-Fructose1-phosphateD-glyceraldehyde-3-phosphate-lyase; D-fructose 1-phosphate D-glyceraldehyde-3-phosphate-lyase; obsolete duplicate of rxn01870, rxn25046, rxn38459
rxn31335 | fructose-bisphosphate aldolase, putative | Glycerone-phosphate + Glyceraldehyde3-phosphate <=> D-fructose-1,6-bisphosphate | EC 4.1.2.13; dG'0 -5.6 +/- 0.5 kcal/mol (openTECR); KEGG R01068; BiGG FBA; also called D-Fructose-1,6-bisphosphate D-glyceraldehyde-3-phosphate-lyase; D-fructose-1,6-bisphosphate D-glyceraldehyde-3-phosphate-lyase (glycerone-phosphate-forming); beta-D-fructose 1,6-bisphosphate D-glyceraldehyde-3-phosphate-lyase; fructose-bisphosphate aldolase; obsolete duplicate of rxn00786
rxn33841 | Fructose Bisphosphate Aldolase | Fructose-1,6-Phosphate <=> Glycerone-phosphate + Glyceraldehyde3-phosphate | EC 4.1.2.13; not balanced as written (CPDFORMERROR)
rxn33866 | Sedoheptulose 1,7 Bisphosphate Aldolase | Glycerone-phosphate + D-Erythrose4-phosphate <=> Cytosolic Sedoheptulose 1,7 Bisphosphate | EC 4.1.2.13; not balanced as written (CPDFORMERROR)
rxn38097 | F16ALDOLASE-RXN.e | beta-D-Fructose 1,6-bisphosphate <=> Glycerone-phosphate + Glyceraldehyde3-phosphate | EC 4.1.2.13; dG'0 5.6 +/- 0.5 kcal/mol (openTECR); KEGG R01070; MetaCyc F16ALDOLASE-RXN; Rhea 14729, 14730, 14731, 14732; also called 1,6-Diphosphofructose aldolase; Aldolase; D-fructose-1,6-bisphosphate D-glyceraldehyde-3-phosphate-lyase; D-fructose-1,6-bisphosphate D-glyceraldehyde-3-phosphate-lyase (glycerone-phosphate-forming); obsolete duplicate of rxn15116, rxn19683, rxn27851
rxn38459 | RXN-8631.e | D-fructose-1-phosphate <=> Glycerone-phosphate + D-Glyceraldehyde | EC 4.1.2.13; dG'0 7.3 +/- 0.4 kcal/mol (openTECR); KEGG R02568; MetaCyc RXN-8631; BiGG FBA2; Rhea 30851, 30852, 30853, 30854; also called D-Fructose 1-phosphate D-glyceraldehyde-3-phosphate-lyase; D-Fructose1-phosphateD-glyceraldehyde-3-phosphate-lyase; D-fructose 1-phosphate D-glyceraldehyde-3-phosphate-lyase; obsolete duplicate of rxn01870, rxn25046, rxn28406
rxn42184 | unnamed reaction | Sedoheptulose 1-phosphate <=> Glycerone-phosphate + D-Erythrose | EC 4.1.2.13; dG'0 1.9 +/- 0.4 kcal/mol (eQuilibrator); MetaCyc RXN-19916
rxn33960 | DAP synthase | H2O + Phosphoenolpyruvate + D-Erythrose4-phosphate <=> 2-Dehydro-2-deoxyphosphoheptanoate | EC 4.1.2.15; also called KDPH Synthetase; not balanced as written (CPDFORMERROR)
rxn01620 | L-Fuculose-1-phosphate lactaldehyde-lyase | L-Fuculose1-phosphate <=> Glycerone-phosphate + L-Lactaldehyde | EC 4.1.2.17; dG'0 4.7 +/- 0.0 kcal/mol (openTECR); KEGG R02262; MetaCyc FUCPALDOL-RXN; BiGG FCLPA; Rhea 12933, 12934, 12935, 12936; also called L-fuculose 1-phosphate aldolase; L-fuculose-1-phosphate (S)-lactaldehyde-lyase (glycerone-phosphate-forming); L-fuculose-phosphate aldolase; L-fuculose1-phosphatealdolase
rxn31851 | L-Fuculose-1-phosphate lactaldehyde-lyase | L-Fuculose1-phosphate <=> Glycerone-phosphate + L-Lactaldehyde | EC 4.1.2.17; dG'0 4.7 +/- 0.0 kcal/mol (openTECR); KEGG R02262; MetaCyc FUCPALDOL-RXN; BiGG FCLPA; Rhea 12933, 12934, 12935, 12936; also called L-fuculose 1-phosphate aldolase; L-fuculose-1-phosphate (S)-lactaldehyde-lyase (glycerone-phosphate-forming); L-fuculose-phosphate aldolase; L-fuculose1-phosphatealdolase; obsolete duplicate of rxn01620
rxn01307 | 2-dehydro-3-deoxy-L-pentonate glycolaldehyde-lyase (pyruvate-forming) | 2-dehydro-3-deoxy-L-arabinonate <=> Pyruvate + Glycolaldehyde | EC 4.1.2.18, 4.1.2.28; dG'0 4.7 +/- 0.0 kcal/mol (openTECR); KEGG R01784; MetaCyc 4.1.2.18-RXN; Rhea 18545, 18546, 18547, 18548; also called 2-Dehydro-3-deoxy-L-pentanoate glycolaldehyde; 2-dehydro-3-deoxy-L-pentonate aldolase; 2-dehydro-3-deoxy-L-pentonate glycolaldehyde-lyase; 2-keto-3-deoxy-D-xylonate aldolase
rxn02210 | 2-Dehydro-3-deoxy-D-fuconate glycolaldehyde | 2-Dehydro-3-deoxy-D-fuconate <=> Pyruvate + D-Lactaldehyde | EC 4.1.2.18; dG'0 5.4 +/- 0.0 kcal/mol (openTECR); KEGG R03081
rxn18927 | 2-dehydro-3-deoxy-L-pentonate aldolase | 2-dehydro-3-deoxy-L-arabinonate <=> Pyruvate + Glycolaldehyde | EC 4.1.2.18, 4.1.2.28; dG'0 4.7 +/- 0.0 kcal/mol (openTECR); KEGG R01784; MetaCyc 4.1.2.18-RXN; Rhea 18545, 18546, 18547, 18548; also called 2-Dehydro-3-deoxy-L-pentanoate glycolaldehyde; 2-dehydro-3-deoxy-L-pentonate glycolaldehyde-lyase; 2-dehydro-3-deoxy-L-pentonate glycolaldehyde-lyase (pyruvate-forming); 2-keto-3-deoxy-D-xylonate aldolase; obsolete duplicate of rxn01307
rxn01308 | L-xylulose 1-phosphate glycolaldehyde-lyase (glycerone-phosphate-forming) | L-Xylulose 1-phosphate <=> Glycerone-phosphate + Glycolaldehyde | EC 4.1.2.19; dG'0 2.8 +/- 0.5 kcal/mol (eQuilibrator); KEGG R01785; also called L-Xylulose 1-phosphate lactaldehyde-lyase
rxn01621 | L-Rhamnulose-1-phosphate lactaldehyde-lyase | L-Rhamnulose 1-phosphate <=> Glycerone-phosphate + L-Lactaldehyde | EC 4.1.2.19; dG'0 1.5 +/- 0.0 kcal/mol (openTECR); KEGG R02263; MetaCyc RHAMNULPALDOL-RXN; BiGG RMPA; Rhea 19689, 19690, 19691, 19692; also called L-rhamnulose 1-phosphate aldolase; L-rhamnulose-1-phosphate (S)-lactaldehyde-lyase (glycerone-phosphate-forming); L-rhamnulose-phosphate aldolase; Rhamnulose-1-phosphate aldolase
rxn01990 | 5-Dehydro-4-deoxy-D-glucarate tartronate-semialdehyde-lyase | 5-Dehydro-4-deoxy-D-glucarate <=> Pyruvate + Tartronate semialdehyde | EC 4.1.2.20; dG'0 5.7 +/- 0.6 kcal/mol (eQuilibrator); KEGG R02754; MetaCyc KDGALDOL-RXN; BiGG GLCRAL; Rhea 27726, 27727, 27728, 27729; also called 5-dehydro-4-deoxy-D-glucarate aldolase; 5-dehydro-4-deoxyglucarate aldolase
rxn02346 | R03277 | Pyruvate + Tartronate semialdehyde <=> 2-Dehydro-3-deoxy-D-glucarate | EC 4.1.2.20; dG'0 -5.7 +/- 0.6 kcal/mol (eQuilibrator); KEGG R03277; MetaCyc 4.1.2.20-RXN; Rhea 10268, 10269, 10270, 10271; also called 2-dehydro-3-deoxy-D-glucarate tartronate-semialdehyde-lyase; 2-dehydro-3-deoxy-D-glucarate tartronate-semialdehyde-lyase (pyruvate-forming); 2-dehydro-3-deoxyglucarate aldolase; 2-keto-3-deoxyglucarate aldolase
rxn00783 | 2-dehydro-3-deoxy-D-galactonate-6-phosphate D-glyceraldehyde-3-phosphate-lyase (pyruvate-forming) | 2-Dehydro-3-deoxy-D-galactonate 6-phosphate <=> Pyruvate + Glyceraldehyde3-phosphate | EC 4.1.2.21, 4.1.2.55; dG'0 3.3 +/- 0.0 kcal/mol (openTECR); KEGG R01064; MetaCyc DEHYDDEOXPHOSGALACT-ALDOL-RXN; BiGG DDPGALA; Rhea 24464, 24465, 24466, 24467; also called (KDPGal)aldolase; 2-Dehydro-3-deoxy-D-galactonate-6-phosphate; 2-dehydro-3-deoxy-6-phospho-D-galactonate D-glyceraldehyde-3-phospho-lyase (pyruvate-forming); 2-dehydro-3-deoxy-6-phosphogalactonate aldolase